The molecular pathways responsible for PGE2-mediated inhibition (PGE2 concentration > 10 µmol/L, via EP2- and EP4-receptors) and stimulation (PGE2 concentration < 10 µmol/L, via EP3- receptor) of platelet activation
Effect of Prostanoids on Human Platelet Function: An Overview. Steffen Braune, et al. Int J Mol Sci. 2020 Dec;21(23):9020. PMC7730041, F5

Schematic overview of the molecular pathways responsible for PGE2-mediated inhibition (PGE2 concentration > 10 µmol/L, via EP2- and EP4-receptors) and stimulation (PGE2 concentration < 10 µmol/L, via EP3- receptor) of platelet activation. The inhibitory pathways comprise activation of AC and increase of cAMP. This induces CalDAG-GEFI, EPAC and PKA signaling, which results in the phosphorylation of different proteins as well as (plasma membrane) receptors and the downregulation of calcium mobilization. Processes inducing platelet activation comprise downregulation of AC and upregulation of PLC. These processes result in the reduction of cAMP and in an elevated calcium mobilization and secretion through DAG and IP3 activation. The EP3- and P2Y12-receptors share the Gipathway. Through this common pathway, PGE2 can potentiate the P2Y12-receptor-mediated and ADP-induced AC inhibition and, furthermore, compensate P2Y12 inhibition to a certain extent.
